Class: enzyme

Members:
mitogen-activated protein kinase kinase kinase kinase 1: MAP4K1 (mitogen-activated protein kinase kinase kinase kinase 1)
mitogen-activated protein kinase kinase kinase kinase 2: MAP4K2 (mitogen-activated protein kinase kinase kinase kinase 2)
mitogen-activated protein kinase kinase kinase kinase 3: MAP4K3 (mitogen-activated protein kinase kinase kinase kinase 3)
mitogen-activated protein kinase kinase kinase kinase 5: MAP4K5 (mitogen-activated protein kinase kinase kinase kinase 5)

Target family: KHS subfamily